Automatic matches of the figure's words to Homo sapiens gene names (unchecked): NF2, RHO, MST1, SAV1, LATS1, LATS2, PTPN14, AREG, ANKRD1

Caption: Schematic of Hippo signaling pathway.
Paper: Regulation of the Hippo signaling pathway by deubiquitinating enzymes in cancer. Ashley Mussell, et al. Genes Dis. 2019 Dec;6(4):335-341. PMC6888741, F3
Pathway figure: Hippo signaling pathway
